MNXR136842: dicarboxylate enoyl-coa hydratase (c5:0)

Reaction: 4-carboxy-3-hydroxybutanoyl-coa (MNXM10174) = (2E)-glutaconyl-CoA (MNXM725881) + H2O (WATER)
Not balanced or not checked.
Compounds:
- 4-carboxy-3-hydroxybutanoyl-coa (MNXM10174; seedM:cpd16643)
- (2E)-glutaconyl-CoA (MNXM725881; chebi:57353), C26H35N7O19P3S, charge -5, SMILES CC(C)(COP(=O)([O-])OP(=O)([O-])OC[C@H]1O[C@@H](N2C=NC3=C2N=CN=C3N)[C@H](O)[C@@H]1OP(=O)([O-])[O-])[C@@H](O)C(=O)NCCC(=O)NCCSC(=O)/C=C/CC(=O)[O-]
- H2O (WATER; mnx:WATER), H2O, charge 0, SMILES [H]O[H]

The same reaction in each source database:
- ModelSEED rxn12255 (dicarboxylate enoyl-coa hydratase (c5:0); C5:0-CARBOXY2ENOYLCOA-HYDRATASE-RXN): H2O + Glutaconyl-1-CoA = 4-carboxy-3-hydroxybutanoyl-coa
